Curated chemical-gene interactions, Comparative Toxicogenomics Database
Organism: Cavia

Interactions in context:
- the compound inhibits the reaction [cyclohexyl methylphosphonofluoridate results in decreased activity of ACHE protein] (PMID 20888357)
- the compound inhibits the reaction [Sarin results in decreased activity of ACHE protein] (PMID 20888357)
- the compound inhibits the reaction [S-(N,N-diethylaminoethyl) isobutyl methylphosphothiolate results in decreased activity of ACHE protein] (PMID 20888357)

Compound: N,N'-monomethylenebis(pyridiniumaldoxime) (MeSH C005514)
